1-O-hexadecyl-sn-glycero-3-phosphocholine + (5Z,8Z,11Z,14Z)-eicosatetraenoyl-CoA = 1-O-hexadecyl-2-(5Z,8Z,11Z,14Z)-eicosatetraenoyl-sn-glycero-3-phosphocholine + CoA
Rhea reaction RHEA:37787

Left side:
- 1-O-hexadecyl-sn-glycero-3-phosphocholine [lysophosphatidylcholine O-16:0/0:0]: CHEBI:64496; formula C24H52NO6P, charge 0; SMILES CCCCCCCCCCCCCCCCOC[C@@H](O)COP(=O)([O-])OCC[N+](C)(C)C
- (5Z,8Z,11Z,14Z)-eicosatetraenoyl-CoA [arachidonoyl-CoA(4−)]: CHEBI:57368; formula C41H62N7O17P3S, charge -4; SMILES CCCCC/C=C\C/C=C\C/C=C\C/C=C\CCCC(=O)SCCNC(=O)CCNC(=O)[C@H](O)C(C)(C)COP(=O)([O-])OP(=O)([O-])OC[C@H]1O[C@@H](n2cnc3c(N)ncnc32)[C@H](O)[C@@H]1OP(=O)([O-])[O-]
Right side:
- 1-O-hexadecyl-2-(5Z,8Z,11Z,14Z)-eicosatetraenoyl-sn-glycero-3-phosphocholine [1-O-hexadecyl-2-arachidonoyl-sn-glycero-3-phosphocholine]: CHEBI:55430; formula C44H82NO7P, charge 0; SMILES CCCCC/C=C\C/C=C\C/C=C\C/C=C\CCCC(=O)O[C@H](COCCCCCCCCCCCCCCCC)COP(=O)([O-])OCC[N+](C)(C)C
- CoA [coenzyme A(4−)]: CHEBI:57287; formula C21H32N7O16P3S, charge -4; SMILES CC(C)(COP(=O)([O-])OP(=O)([O-])OC[C@H]1O[C@@H](n2cnc3c(N)ncnc32)[C@H](O)[C@@H]1OP(=O)([O-])[O-])[C@@H](O)C(=O)NCCC(=O)NCCS
Reaction SMILES (left to right): CCCCCCCCCCCCCCCCOC[C@@H](O)COP(=O)([O-])OCC[N+](C)(C)C.CCCCC/C=C\C/C=C\C/C=C\C/C=C\CCCC(=O)SCCNC(=O)CCNC(=O)[C@H](O)C(C)(C)COP(=O)([O-])OP(=O)([O-])OC[C@H]1O[C@@H](N2C=NC3=C2N=CN=C3N)[C@H](O)[C@@H]1OP(=O)([O-])[O-]>>CCCCC/C=C\C/C=C\C/C=C\C/C=C\CCCC(=O)O[C@H](COCCCCCCCCCCCCCCCC)COP(=O)([O-])OCC[N+](C)(C)C.CC(C)(COP(=O)([O-])OP(=O)([O-])OC[C@H]1O[C@@H](N2C=NC3=C2N=CN=C3N)[C@H](O)[C@@H]1OP(=O)([O-])[O-])[C@@H](O)C(=O)NCCC(=O)NCCS
Status: approved, chemically balanced.
Gene Ontology function: GO:0047191 1-alkylglycerophosphocholine O-acyltransferase activity
Specific form of: a 1-O-alkyl-sn-glycero-3-phosphocholine + (5Z,8Z,11Z,14Z)-eicosatetraenoyl-CoA = a 1-alkyl-2-(5Z,8Z,11Z,14Z)-eicosatetraenoyl-sn-glycero-3-phosphocholine + CoA (RHEA:37715)

Enzymes curated in Swiss-Prot (2 proteins, 2 organisms):
- Homo sapiens (Human): LPCAT4, Lysophospholipid acyltransferase LPCAT4 (Q643R3; physiological direction left-to-right; experimental; PMID:18458083)
- Mus musculus (Mouse): Lpcat4, Lysophospholipid acyltransferase LPCAT4 (Q6NVG1; physiological direction left-to-right; by similarity)

Literature: PMID:18458083
